Left side:
- N-acyl-1-O-(1Z-alkenyl)-sn-glycero-3-phosphoethanolamine [N-acyl-1-[(1Z)-alkenyl]-sn-glycero-3-phosphoethanolamine(1−)]: CHEBI:140403; formula C8H13NO7PR2, charge -1; SMILES [1*]/C=C\OC[C@@H](O)COP(=O)([O-])OCCNC([3*])=O
- H2O [water]: CHEBI:15377; formula H2O, charge 0; SMILES O
Right side:
- a 1-O-(1Z-alkenyl)-sn-glycero-3-phosphate [1-(Z)-alk-1-enyl-sn-glycero-3-phosphate(2−)]: CHEBI:77283; formula C5H8O6PR, charge -2; SMILES */C=C\OC[C@@H](O)COP(=O)([O-])[O-]
- an N-acylethanolamine [N-acylethanolamine]: CHEBI:52640; formula C3H6NO2R, charge 0; SMILES *C(=O)NCCO
- H(+) [hydron]: CHEBI:15378; formula H, charge 1; SMILES [H+]
Reaction SMILES (left to right): [1*]/C=C\OC[C@@H](O)COP(=O)([O-])OCCNC([3*])=O.[H]O[H]>>*/C=C\OC[C@@H](O)COP(=O)([O-])[O-].*C(=O)NCCO.[H+]
Status: approved, chemically balanced.

Literature: PMID:25596343

These participants make up RHEA:53176: N-acyl-1-O-(1Z-alkenyl)-sn-glycero-3-phosphoethanolamine + H2O = a 1-O-(1Z-alkenyl)-sn-glycero-3-phosphate + an N-acylethanolamine + H(+)
General form of 3 reaction(s):
- 1-O-(1Z-octadecenyl)-sn-glycero-3-phospho-N-hexadecanoyl-ethanolamine + H2O = 1-O-(1Z-octadecenyl)-sn-glycero-3-phosphate + N-hexadecanoylethanolamine + H(+) (RHEA:53184)
- 1-O-(1Z-octadecenyl)-sn-glycero-3-phospho-(N-9Z-octadecenoyl)-ethanolamine + H2O = 1-O-(1Z-octadecenyl)-sn-glycero-3-phosphate + N-(9Z-octadecenoyl) ethanolamine + H(+) (RHEA:53188)
- 1-O-(1Z-octadecenyl)-sn-glycero-3-phospho-(N-5Z,8Z,11Z,14Z-eicosatetraenoyl)-ethanolamine + H2O = 1-O-(1Z-octadecenyl)-sn-glycero-3-phosphate + N-(5Z,8Z,11Z,14Z-eicosatetraenoyl)-ethanolamine + H(+) (RHEA:53192)
